LPS (cpd11649) in ModelSEED biochemistry

Synonyms: Lipopolysaccharide

KEGG C00338

Formed in:
- H2O + 3-Deoxyoctulosonyl-lipopolysaccharide <=> KDO + LPS (rxn07021, EC 3.2.1.144)
- kdo2-lipid a + generic udp-polysaccharide <=> UDP + 3.005 LPS (rxn12305)
Consumed in:
- UDP-glucose + LPS <=> UDP + D-Glucosyllipopolysaccharide (rxn06065, EC 2.4.1.-, 2.4.1.58)
- UDP-glucose + LPS <=> UDP + alpha-D-Glucosyllipopolysaccharide (rxn06066, EC 2.4.1.73)
- UDP-N-acetylglucosamine + LPS <=> UDP + N-Acetyl-D-glucosaminyllipopolysaccharide (rxn06067, EC 2.4.1.56)
- UDP-galactose + LPS <=> UDP + 3-alpha-D-Galactosyl-[lipopolysaccharide glucose] (rxn06068, EC 2.4.1.44)
- UDP-N-acetyl-beta-D-mannosaminouronate + LPS <=> UDP + N-Acetyl-beta-D-mannosaminouronosyl-1,4-lipopolysaccharide (rxn06705, EC 2.4.1.180)